Type: chemical
Organism: Homo sapiens

Targets:
- [this chemical] down-regulates CFTR by chemical inhibition. Other

Regulator: ivacaftor
Identifier: CHEBI:66901